A biochemical reaction

[Equation]
4-Chlorobenzoyl-CoA + H2O <=> 4-Hydroxybenzoyl-CoA + Cl- + H+

[Compounds]
H2O (C00001, H2O)
H+ (C00080, H)
Cl- (C00698, Cl)
4-Hydroxybenzoyl-CoA (C02949, C28H40N7O18P3S)
4-Chlorobenzoyl-CoA (C06387, C28H39ClN7O17P3S)

[Substrate-product pairs]
4-Hydroxybenzoyl-CoA / 4-Chlorobenzoyl-CoA (RC00492)

[Pathways]
Fluorobenzoate degradation (map00364)
Metabolic pathways (map01100)
Microbial metabolism in diverse environments (map01120)

Name of this reaction: 4-chlorobenzoyl CoA chlorohydrolase
KEGG reaction R04101

[Enzymes]
4-chlorobenzoyl-CoA dehalogenase (EC 3.8.1.7)

[Orthologs]
4-chlorobenzoyl-CoA dehalogenase (fcbB, K14418)

[Cross-references]
RHEA: 14856
